voltage gated calcium
Organism: Homo sapiens
Source: Almen2009, functional category of intercellular communication
Parent category: ion channel

Members (10):
1. CACHD1, CACNA2D3, CACNA2D4, CACNG1, CACNG2, CACNG3, CACNG4, CACNG6, CACNG7, CACNG8